Function and Regulation of SAPCD2 in Physiological and Oncogenic Processes
The Function and Regulation of SAPCD2 in Physiological and Oncogenic Processes. Amy L. Baker, et al. J Cancer. 2022;13(7):2374-2387. PMC9066194, F4

Mechanisms that regulate SAPCD2 expression. SAPCD2 expression was found to be regulated via multiple pathways. One of well-characterized pathways involves coordinated interactions of transcription factors STAT5, E2H2 and β-catenin. In addition, ERK2, TNF-α and Wnt signaling pathway are found to promote SAPCD2 expression. However, the detailed mechanisms underlying these regulatory pathways need to be further defined. Two non-coding RNAs are demonstrated to regulate SAPCD2 expression at translational level, with miRNA miR-29a repressing its expression and lncRNA PXN-As1-L promoting its expression.

Possible Homo sapiens genes, matched automatically to the figure's text: EZH2, JAK2, CTNNB1
Possible Mus musculus genes, matched automatically to the figure's text: 1T, Ezh2, Jak2, Ctnnb1
